C1x-C8x:*-*:C1y+N1x-C8y+N4x; C1y-C8y:N1x+*-*+C8y:C1x+C6a-C8x+C6a; C8y-C8y:N1x+*-*+C8y:C8y+C8y-C8y+C8y
KEGG reaction class RC02989 (atom-type changes at the reaction centre, the different atoms and the matched atoms)

[Substrate-product pairs]
* 6-Carboxy-5,6,7,8-tetrahydropterin / 7-Carboxy-7-carbaguanine

[Reactions]
* 6-Carboxy-5,6,7,8-tetrahydropterin <=> 7-Carboxy-7-carbaguanine + Ammonia (R10002)
